CCRL2: innate immunity interactions
Curated in InnateDB. Organism: Homo sapiens.

CCRL2 interacts with CCL19 (physical association). competition binding, epithelial cell, ovary cell line, PMID 20002784
GATA3 interacts with CCRL2 (physical association; CCRL2 dna). chromatin immunoprecipitation assay, T-helper 1 cell, peripheral blood, PMID 23232398
TBX21 interacts with CCRL2 (physical association; CCRL2 dna). chromatin immunoprecipitation assay, T-helper 1 cell, peripheral blood, PMID 23232398